Desmethylprodine
KEGG compound C22797
Also called: MPPP; 1-Methyl-4-phenyl-4-piperidinol propionate

[Properties]
Formula: C15H21NO2
Exact mass: 247.1572
Mol weight: 247.33

[Classification]
Narcotics and psychotropics in Japan [br08308.html] > Narcotics by Cabinet Order Article 1 (163 substances)

[Cross-references]
CAS: 13147-09-6
PubChem: 497620152
